Compound: Tricyclodehydroisohumulone
KEGG compound C10723

## Properties
- Formula: C21H28O5
- Exact mass: 360.1937
- Mol weight: 360.44

## Cross-references
- CAS: 56143-68-1
- PubChem: 12906
- KNApSAcK: C00002709
- NIKKAJI: J2.775.545C
